A KEGG ortholog group

Pathways
  Type I polyketide structures (map01052)

Functional classification
  KEGG Orthology (KO) > Brite Hierarchies > Protein families: metabolism > Polyketide biosynthesis proteins
  Polyketide biosynthesis proteins > Polyketide synthase (PKS) > Modular type I PKS > cis-AT PKS > Polyene macrolide PKS

Name of this ortholog: polyene macrolide polyketide synthase, KS-AT-KR-ACP domains
KEGG ortholog K16385
Symbol: amphI, nysI

References
  Caffrey P et al. Amphotericin biosynthesis in Streptomyces nodosus: deductions from analysis of polyketide synthase and late genes. Chem Biol 8:713-23 (2001) PMID:11451671 [amphI]
  Brautaset T et al. Biosynthesis of the polyene antifungal antibiotic nystatin in Streptomyces noursei ATCC 11455: analysis of the gene cluster and deduction of the biosynthetic pathway. Chem Biol 7:395-403 (2000) PMID:10873841 [nysI]
